TRAF-interacting protein
KEGG ortholog K11985
Symbol: TRAIP, TRIP
EC: 2.3.2.27

## Diseases
Seckel syndrome (H00992)

## Functional classification
KEGG Orthology (KO) > Brite Hierarchies > Protein families: genetic information processing > Ubiquitin system
Enzymes > 2. Transferases > 2.3  Acyltransferases > 2.3.2  Aminoacyltransferases > 2.3.2.27  RING-type E3 ubiquitin transferase
Ubiquitin system > Ubiquitin ligases (E3) > Single Ring-finger type E3 > Other single Ring-finger type E3

## Genes in model organisms
Homo sapiens (human): TRAIP
Mus musculus (house mouse): Traip
Drosophila melanogaster (fruit fly): nopo
Caenorhabditis elegans (nematode): trul-1
Arabidopsis thaliana (thale cress): AT4G01270
Rattus norvegicus (rat): Traip
Danio rerio (zebrafish): traip
Oryza sativa japonica (Japanese rice): 4344669

## References
Besse A et al. TRAF-interacting protein (TRIP) is a RING-dependent ubiquitin ligase. Biochem Biophys Res Commun 359:660-4 (2007) doi:10.1016/j.bbrc.2007.05.149
